Malonyl-CoA biosynthesis in Bacillus cereus (strain 03BB102)

Class: Lipid metabolism

Sub-pathway: malonyl-CoA from acetyl-CoA
Step 1 of 1: Acetyl-coenzyme A carboxylase carboxyl transferase subunit alpha, gene accA (BCA_4710), UniProt C1EUU4, EC 2.1.3.15
  N(6)-carboxybiotinyl-L-lysyl-[protein] + acetyl-CoA = N(6)-biotinyl-L-lysyl-[protein] + malonyl-CoA [RHEA:54728]
  Location: Cytoplasm
  Evidence for the pathway: by sequence model
Step 1 of 1: Acetyl-coenzyme A carboxylase carboxyl transferase subunit beta, gene accD (BCA_4711), UniProt C1EUU5, EC 2.1.3.15
  N(6)-carboxybiotinyl-L-lysyl-[protein] + acetyl-CoA = N(6)-biotinyl-L-lysyl-[protein] + malonyl-CoA [RHEA:54728]
  Cofactors: Zn(2+)
  Location: Cytoplasm
  Function: Component of the acetyl coenzyme A carboxylase (ACC) complex. Biotin carboxylase (BC) catalyzes the carboxylation of biotin on its carrier protein (BCCP) and then the CO(2) group is transferred by the transcarboxylase to acetyl-CoA to form malonyl-CoA.
  Evidence for the pathway: by sequence model
